Organism: Homo sapiens
Source: CancerGeneCensus, tumour types somatic

Members (2):
- IL2, TNFRSF17

Category: intestinal T-cell lymphoma